# References for The Sigma-Conotoxin (Sigma-Conotoxin) Family (TC 8.B.34)

England, L.J., J. Imperial, R. Jacobsen, A.G. Craig, J. Gulyas, M. Akhtar, J. Rivier, D. Julius, and B.M. Olivera. (1998). Inactivation of a serotonin-gated ion channel by a polypeptide toxin from marine snails. Science 281: 575-578.